ADP-L-glycero-beta-D-manno-heptose biosynthesis in Salmonella gallinarum (strain 287/91 / NCTC 13346)

Class: Nucleotide-sugar biosynthesis

Sub-pathway: ADP-L-glycero-beta-D-manno-heptose from D-glycero-beta-D-manno-heptose 7-phosphate
Step 1 of 4: Bifunctional protein HldE, gene hldE (SG3096), UniProt B5REF8, EC 2.7.1.167, 2.7.7.70
  D-glycero-beta-D-manno-heptose 7-phosphate + ATP = D-glycero-beta-D-manno-heptose 1,7-bisphosphate + ADP + H(+) [RHEA:27473]
  D-glycero-beta-D-manno-heptose 1-phosphate + ATP + H(+) = ADP-D-glycero-beta-D-manno-heptose + diphosphate [RHEA:27465]
  Evidence for the pathway: by sequence model
Step 3 of 4: Bifunctional protein HldE, gene hldE (SG3096), UniProt B5REF8, EC 2.7.1.167, 2.7.7.70
  D-glycero-beta-D-manno-heptose 7-phosphate + ATP = D-glycero-beta-D-manno-heptose 1,7-bisphosphate + ADP + H(+) [RHEA:27473]
  D-glycero-beta-D-manno-heptose 1-phosphate + ATP + H(+) = ADP-D-glycero-beta-D-manno-heptose + diphosphate [RHEA:27465]
  Function: Catalyzes the phosphorylation of D-glycero-D-manno-heptose 7-phosphate at the C-1 position to selectively form D-glycero-beta-D-manno-heptose-1,7-bisphosphate.
  Function: Catalyzes the ADP transfer from ATP to D-glycero-beta-D-manno-heptose 1-phosphate, yielding ADP-D-glycero-beta-D-manno-heptose.
  Evidence for the pathway: by sequence model
Step 4 of 4: ADP-L-glycero-D-manno-heptose-6-epimerase, gene hldD (SG3721), UniProt B5RGG8, EC 5.1.3.20
  ADP-D-glycero-beta-D-manno-heptose = ADP-L-glycero-beta-D-manno-heptose [RHEA:17577]
  Cofactors: NADP(+)
  Function: Catalyzes the interconversion between ADP-D-glycero-beta-D-manno-heptose and ADP-L-glycero-beta-D-manno-heptose via an epimerization at carbon 6 of the heptose.
  Evidence for the pathway: by sequence model
